Curated chemical-gene interactions, Comparative Toxicogenomics Database
Organism: Homo sapiens

The compound results in increased activity of protein:
- BID, CASP3, CASP8 (PMID 25078973)

Effects on cell and tissue processes:
- the compound results in increased apoptotic DNA fragmentation, in U937 Cells (PMID 25078973)
- Acetylcysteine inhibits the reaction [the compound results in increased apoptotic process], in U937 Cells (PMID 25078973)
- the compound results in increased apoptotic process, in U937 Cells (PMID 25078973)
- the compound results in increased reactive oxygen species metabolic process, in U937 Cells (PMID 25078973)
- the compound affects regulation of mitochondrial membrane potential, in U937 Cells (PMID 25078973)
- the compound results in increased release of cytochrome c from mitochondria, in U937 Cells (PMID 25078973)

Compound: spiruchostatin B (MeSH C529984)
